LURAP1L (Homo sapiens): relations recorded in Comparative Toxicogenomics Database

LURAP1L is affected by 1-nitropyrene [PMID 19041380]; 17beta-estradiol [PMID 20106945]; 2,3,7,8-tetrachlorodibenzodioxine [PMID 20106945, 34747641]; Arsenic [PMID 24525453]; Copper [PMID 20971185]; Didecyldimethylammonium [PMID 32763356]; N(alpha)-methyl-L-tryptophan [PMID 31054353]; N-Nitrosopyrrolidine [PMID 32234424]; Polystyrenes [PMID 25102311]; aflatoxin B1 [PMID 23385219, 27153756, 33354967]; azathioprine [PMID 22623647]; benzo[a]pyrene [PMID 20106945, 21632981, 22316170]; benzo[a]pyrene diol epoxide I [PMID 20382639]; bisphenol A [PMID 29275510, 30903817, 32156529, 33221593]; butanal [PMID 26079696]; cannabidiol [PMID 33244087]; copper(II) sulfate [PMID 19549813]; crocidolite asbestos [PMID 18687144]; cyclosporin A [PMID 19159671, 20106945, 25562108, 27989131]; diuron [PMID 21551480, 25152437, 35967413]; gold molecular entity [PMID 34973136]; leflunomide [PMID 28988120]; methylparaben [PMID 31745603]; nickel sulfate [PMID 22714537]; sodium arsenite [PMID 22714537, 34032870].
LURAP1L is affected by sunitinib [PMID 31533062]; trichostatin A [PMID 24935251]; triclosan [PMID 30510588]; urethane [PMID 28818685]; valproic acid [PMID 24935251, 29154799]; zoledronic acid [PMID 24714768].